LPIN2 (Homo sapiens): relations recorded in Comparative Toxicogenomics Database
This database curates links between chemicals and genes. Its gene-to-gene pairs are inferred by rule, often only because both genes are linked to the same chemical, so the cited papers may not show a direct effect.

LPIN2 has its state changed by AQP7 [PMID 11972053, 32406909]; AQP9 [PMID 11972053, 19341753, 32406909]; AS3MT [PMID 28537708, 32406909]; CTSL [PMID 23968587, 32406909]; GSTO1 [PMID 16930657, 32406909]; PNP [PMID 12928150, 19248796, 32406909]; SLCO1B1 [PMID 16479312, 32406909].
LPIN2 is affected by Aflatoxin B2 alpha [PMID 30157460]; FR900359 [PMID 37730182]; GW 4064 [PMID 30611723]; Lactic Acid [PMID 30851411]; Salinomycin [PMID 19682730]; aflatoxin B1 [PMID 27153756]; arsenite(3-) [PMID 32406909]; benzo[a]pyrene [PMID 27901495, 32234424]; bisphenol A [PMID 21786754, 30903817]; caffeine [PMID 35688186]; carbamazepine [PMID 25979313]; cisplatin [PMID 27594783]; coumarin [PMID 35688186]; cyclosporin A [PMID 19770486, 20106945, 25562108, 27989131]; diazinon [PMID 22964155]; doxorubicin [PMID 29803840]; fulvestrant [PMID 31601247]; methyl methanesulfonate [PMID 23649840]; obeticholic acid [PMID 27939613]; oleic acid [PMID 30611723]; paracetamol [PMID 21420995]; silicon dioxide [PMID 23806026]; sodium arsenite [PMID 29361514, 34032870, 37956786]; sunitinib [PMID 31533062]; tert-butyl hydroperoxide [PMID 15336504].
LPIN2 is affected by zinc sulfate [PMID 16330358].
LPIN2 is in a complex with G3BP1.